Reaction: phenylacetyl-CoA (MNXM1104563) + CO2 (MNXM13) + Ferredoxin (reduced form 4:2) (MNXM145542) = Ferredoxin (oxidized form 4:2) (MNXM145541) + CoA (MNXM727276) + 3-phenylpyruvate (MNXM730221)
Not balanced or not checked.
Compounds:
- phenylacetyl-CoA (MNXM1104563; chebi:57390), C29H38N7O17P3S, charge -4, SMILES CC(C)(COP(=O)([O-])OP(=O)([O-])OC[C@H]1O[C@@H](N2C=NC3=C2N=CN=C3N)[C@H](O)[C@@H]1OP(=O)([O-])[O-])[C@@H](O)C(=O)NCCC(=O)NCCSC(=O)CC1=CC=CC=C1
- CO2 (MNXM13; chebi:16526), CO2, charge 0, SMILES O=C=O
- Ferredoxin (reduced form 4:2) (MNXM145542; biggM:fdxr_42)
- Ferredoxin (oxidized form 4:2) (MNXM145541; biggM:fdxo_42)
- CoA (MNXM727276; chebi:57287), C21H32N7O16P3S, charge -4, SMILES CC(C)(COP(=O)([O-])OP(=O)([O-])OC[C@H]1O[C@@H](N2C=NC3=C2N=CN=C3N)[C@H](O)[C@@H]1OP(=O)([O-])[O-])[C@@H](O)C(=O)NCCC(=O)NCCS
- 3-phenylpyruvate (MNXM730221; chebi:18005), C9H7O3, charge -1, SMILES O=C([O-])C(=O)CC1=CC=CC=C1

The same reaction in each source database:
- BiGG: CO2 CO2 + H+ + Phenylacetyl-CoA + Ferredoxin (reduced form 4:2) = Coenzyme A + Phenylpyruvate + Ferredoxin (oxidized form 4:2)

Names: Indolepyruvate ferredoxin oxidoreductase (phenylpyvurate)

Source identifiers: BiGG IOR2b
MetaNetX MNXR143169
